# nlpA

Organism: Escherichia coli K-12 MG1655
Source: RegulonDB 14.5
Location: 3839175-3839993, reverse strand
Promoter sequences: the transcription start is the capital letter

Genes in order:
1. nlpA (b3661): lipoprotein-28

Transcription units:
- nlpA, from promoter nlpAp, start -24 from nlpA, sequence tattcttatcgatagcgtttcgttttttaaaccgcagcgaccttaccgctatagtcaggtAatcattaataaaaggataaa; activated by CsgD; repressed by GcvB. Weak evidence.
